Organism: Acinetobacter baumannii (strain SDF)

Member: 3-demethoxyubiquinol 3-hydroxylase, gene coq7 (ABSDF1605), UniProt B0VM45, EC 1.14.99.60
  a 5-methoxy-2-methyl-3-(all-trans-polyprenyl)benzene-1,4-diol + AH2 + O2 = a 3-demethylubiquinol + A + H2O [RHEA:50908]
  Cofactors: Fe cation
  Location: Cell membrane; Peripheral membrane protein
  Evidence for the pathway: by sequence model
Member: Ubiquinone biosynthesis O-methyltransferase, gene ubiG (ABSDF0045), UniProt B0VMN8, EC 2.1.1.222, 2.1.1.64
  a 3-demethylubiquinol + S-adenosyl-L-methionine = a ubiquinol + S-adenosyl-L-homocysteine + H(+) [RHEA:44380]
  a 3-(all-trans-polyprenyl)benzene-1,2-diol + S-adenosyl-L-methionine = a 2-methoxy-6-(all-trans-polyprenyl)phenol + S-adenosyl-L-homocysteine + H(+) [RHEA:31411]
  Function: O-methyltransferase that catalyzes the 2 O-methylation steps in the ubiquinone biosynthetic pathway.
  Evidence for the pathway: by sequence model

Pathway: ubiquinone biosynthesis (cofactor biosynthesis) in Acinetobacter baumannii (strain SDF).
